Canonical and noncanonical pathways of NFKB activation
Oxidative Stress and Microglial Cells in Parkinson's Disease. Lynda J. Peterson, et al. Mediators Inflamm. 2012;2012:401264. PMC3321615, F1

Canonical and noncanonical pathways of NF-κB activation. Proinflammatory activation signals such as LPS or TNFα activate the canonical pathway through the activation of the IKK complex, which includes the subunits IKKγ (NF-κB essential modulator, or NEMO), IKKα, and IKKβ. This complex then phosphorylates IkBα (the NF-κB inhibitor), which causes it to be ubiquitinated and proteolytically cleaved by the proteosome, releasing the p50/p65 heterodimer to be translocated to the nucleus, where it transcriptionally activates proinflammatory genes, including p47 and p67 of the NADPH oxidase complex. Growth and differentiation signals such as BAFF and CD40L activate the noncanonical pathway, which is initiated by NF-κB inducing kinase (NIK), which phosphorylates the IKKα homidimer complex which does not require either IKKγ or IKKβ, which subsequently phosphorylates the p100 subunit of the p100/RelB complex. The p100 protein is cleaved, which allows the p52/RelB complex to translocate to the nucleus and activate a number of growth and survival genes in target cells.

Candidate Homo sapiens genes, from OCR of the figure and alias matching: CD14, TLR4, CD40, RELB
